phospho-alpha-Kdo-lipid A (Vibrio cholerae serogroup O1 El Tor) (cpd46215) in ModelSEED biochemistry

formula C98H176N2O36P3, charge -7, mass 2051.382; SMILES CCCCCCCCCCCCCC(=O)O[C@H](CCCCCCCCCCC)CC(=O)N[C@H]1[C@H](OC[C@H]2O[C@H](OP(=O)([O-])[O-])[C@H](NC(=O)C[C@H](O)CCCCCCCCCCC)[C@@H](OC(=O)C[C@H](O)CCCCCCCCC)[C@@H]2O)O[C@H](CO[C@]2(C(=O)[O-])C[C@@H](OP(=O)([O-])[O-])[C@@H](O)[C@@H]([C@H](O)CO)O2)[C@@H](OP(=O)([O-])[O-])[C@@H]1OC(=O)C[C@@H](CCCCCCCCC)OC(=O)C[C@H](O)CCCCCCCCC; InChIKey ZSERNXRZDBWVQC-PDMXMMNZSA-G

MetaCyc CPD2G6Z-8

Formed in:
- C14:0--phospho-alpha-Kdo-(2->6)-lipid IVA (Vibrio cholerae serogroup O1 El Tor) + a (3R)-3-hydroxydodecanoyl-[acp] <=> ACP + phospho-alpha-Kdo-lipid A (Vibrio cholerae serogroup O1 El Tor) (rxn57514)
Consumed in:
- phospho-alpha-Kdo-lipid A (Vibrio cholerae serogroup O1 El Tor) + a glycyl-[AlmF glycyl-carrier protein] <=> glycine-modified Kdo-lipid A (Vibrio cholerae serogroup O1 El Tor) + an [AlmF glycyl-carrier protein] (rxn59977)